Compound: Centarol
KEGG compound C09632

## Properties
- Formula: C15H26O2
- Exact mass: 238.1933
- Mol weight: 238.37

## Classification
- Phytochemical compounds > Terpenoids > Sesquiterpenoids (C15) > Others

## Cross-references
- CAS: 57308-24-4
- PubChem: 11822
- ChEBI: 3531
- KNApSAcK: C00003113
- NIKKAJI: J243.894A
